Organism: Xylella fastidiosa (strain 9a5c)

Sub-pathway: isopentenyl diphosphate from 1-deoxy-D-xylulose 5-phosphate
Step 1 of 6: 1-deoxy-D-xylulose 5-phosphate reductoisomerase, gene dxr (XF_1048), UniProt Q9PEI0, EC 1.1.1.267
  1-deoxy-D-xylulose 5-phosphate + NADPH + H(+) => 2-C-methyl-D-erythritol 4-phosphate + NADP(+) [RHEA:13717]
  Cofactors: Mg(2+), Mn(2+)
  Evidence for the pathway: by sequence model
Step 2 of 6: 2-C-methyl-D-erythritol 4-phosphate cytidylyltransferase, gene ispD (XF_1293), UniProt Q9PDT6, EC 2.7.7.60
  2-C-methyl-D-erythritol 4-phosphate + CTP + H(+) = 4-CDP-2-C-methyl-D-erythritol + diphosphate [RHEA:13429]
  Function: Catalyzes the formation of 4-diphosphocytidyl-2-C-methyl-D-erythritol from CTP and 2-C-methyl-D-erythritol 4-phosphate (MEP).
  Evidence for the pathway: by sequence model
Step 3 of 6: 4-diphosphocytidyl-2-C-methyl-D-erythritol kinase, gene ispE (XF_2645), UniProt Q9PA75, EC 2.7.1.148
  4-CDP-2-C-methyl-D-erythritol + ATP = 4-CDP-2-C-methyl-D-erythritol 2-phosphate + ADP + H(+) [RHEA:18437]
  Function: Catalyzes the phosphorylation of the position 2 hydroxy group of 4-diphosphocytidyl-2C-methyl-D-erythritol.
  Evidence for the pathway: by sequence model
Step 4 of 6: 2-C-methyl-D-erythritol 2,4-cyclodiphosphate synthase, gene ispF (XF_1294), UniProt Q9PDT5, EC 4.6.1.12
  4-CDP-2-C-methyl-D-erythritol 2-phosphate = 2-C-methyl-D-erythritol 2,4-cyclic diphosphate + CMP [RHEA:23864]
  Cofactors: a divalent metal cation
  Function: Involved in the biosynthesis of isopentenyl diphosphate (IPP) and dimethylallyl diphosphate (DMAPP), two major building blocks of isoprenoid compounds. Catalyzes the conversion of 4-diphosphocytidyl-2-C-methyl-D-erythritol 2-phosphate (CDP-ME2P) to 2-C-methyl-D-erythritol 2,4-cyclodiphosphate (ME-CPP) with a corresponding release of cytidine 5-monophosphate (CMP).
  Evidence for the pathway: by sequence model
Step 5 of 6: 4-hydroxy-3-methylbut-2-en-1-yl diphosphate synthase (flavodoxin), gene ispG (XF_2575), UniProt Q9PAE3, EC 1.17.7.3
  (2E)-4-hydroxy-3-methylbut-2-enyl diphosphate + oxidized [flavodoxin] + H2O + 2 H(+) = 2-C-methyl-D-erythritol 2,4-cyclic diphosphate + reduced [flavodoxin] [RHEA:43604]
  Cofactors: [4Fe-4S] cluster
  Function: Converts 2C-methyl-D-erythritol 2,4-cyclodiphosphate (ME-2,4cPP) into 1-hydroxy-2-methyl-2-(E)-butenyl 4-diphosphate.
  Evidence for the pathway: by sequence model
Step 6 of 6: 4-hydroxy-3-methylbut-2-enyl diphosphate reductase, gene ispH (XF_2416), UniProt P65193, EC 1.17.7.4
  isopentenyl diphosphate + 2 oxidized [2Fe-2S]-[ferredoxin] + H2O = (2E)-4-hydroxy-3-methylbut-2-enyl diphosphate + 2 reduced [2Fe-2S]-[ferredoxin] + 2 H(+) [RHEA:24488]
  dimethylallyl diphosphate + 2 oxidized [2Fe-2S]-[ferredoxin] + H2O = (2E)-4-hydroxy-3-methylbut-2-enyl diphosphate + 2 reduced [2Fe-2S]-[ferredoxin] + 2 H(+) [RHEA:24825]
  Cofactors: [4Fe-4S] cluster
  Evidence for the pathway: by sequence model

Pathway: isopentenyl diphosphate biosynthesis via DXP pathway (isoprenoid biosynthesis) in Xylella fastidiosa (strain 9a5c).
